Reaction: L-alanine [side 1] + H(+) [side 1] + 5-oxo-L-proline [side 1] = gamma-Glu-Ala [side 2]
Mass and charge balanced. Transport between compartments.
Compounds:
- L-alanine (MNXM1105732; chebi:57972), C3H7NO2, charge 0, SMILES C[C@H]([NH3+])C(=O)[O-]
- H(+) (MNXM1; mnx:PROTON), H, charge 1, SMILES [H+]
- 5-oxo-L-proline (MNXM722719; chebi:58402), C5H6NO3, charge -1, SMILES O=C1CC[C@@H](C(=O)[O-])N1
- gamma-Glu-Ala (MNXM1105815; chebi:50619), C8H14N2O5, charge 0, SMILES C[C@H](NC(=O)CC[C@H](N)C(=O)O)C(=O)O

The same reaction in each source database:
- BiGG: L-Alanine [cytosol] + 5-Oxoproline [cytosol] = 5 L Glutamyl L alanine C8H13N2O5 [extracellular]
- VMH: 5-L-Glutamyl-L-alanine [extracellular] => L-alanine [cytosol] + 5-oxoprolinate [cytosol]

Names: Gamma-glutamylcyclotransferase

Source identifiers: BiGG GGLUCT, VMH GGLUCT
MetaNetX MNXR143124
